Caption: Signal pathway activated by GC through complex formation with HSP70, HSP90, p23, FKBP52, and GR. GC-GR complex formation will activate other signals in the nucleus and mitochondria.
Paper: Genetic Polymorphisms and the Clinical Response to Systemic Lupus Erythematosus Treatment Towards Personalized Medicine. Melisa Intan Barliana, et al. Front Pharmacol. 2022;13:820927. PMC8972168, F4
Pathway figure: Genetic Polymorphisms and the Clinical Response to Systemic Lupus Erythematosus Treatment Towards Personalized Medicine
